# Root cap, root

Organism: Arabidopsis thaliana
Source: GreenCells
Tissue: root

Markers from single-cell data (lncRNA) (36):
- STRG.14149
- AT1G07128 (ncRNA)
- ATHA_LNC000278
- STRG.17604
- ATHA_LNC000377
- AT2G21187 (ncRNA)
- ATHA_LNC000642
- STRG.7041
- STRG.23236
- ATHA_LNC000440
- STRG.6433
- AT2G08790 (ncRNA)
- URS000148CAC6_3702.56269
- EL0204
- AT1G04047 (ncRNA)
- STRG.1956
- AT5G65575 (ncRNA)
- AT1G29357 (ncRNA)
- ATHA_LNC000320
- ATHA_LNC000173
- STRG.12761
- AT2G04435 (ncRNA)
- ATHA_LNC000184
- AT1G67365 (ncRNA)
- STRG.12724
- AT2G24545 (ncRNA)
- ATHA_LNC000689
- AT1G16489 (ncRNA)
- ATHA_LNC000315
- ATHA_LNC000082
- ATHA_LNC000218
- ATHA_LNC000513
- ATHA_LNC000226
- AT4G39838 (ncRNA)
- AT4G36052 (ncRNA)
- STRG.8298
